Caption: Model summarizing the role of CD137+ lymphatic vessels participate in renal fibrosis. CD137L secretion by macrophages leads to LEC autophagy, involving the inactivation of mTOR and PI3K signaling pathway.
Paper: CD137L-macrophage induce lymphatic endothelial cells autophagy to promote lymphangiogenesis in renal fibrosis. Haotian Wei, et al. Int J Biol Sci. 2022;18(3):1171-1187. PMC8771854, F8
Pathway figure: CD137L-macrophage induce lymphatic endothelial cells autophagy to promote lymphangiogenesis in renal fibrosis
